EC 1.2.1.69, fluoroacetaldehyde dehydrogenase (SABIO-RK enzyme)
Other names: fluoroacetaldehyde:NAD+ oxidoreductase
Class: Oxidoreductases > Acting on the aldehyde or oxo group of donors > With NAD(+) or NADP(+) as acceptor

Reactions measured:
- NAD+ + H2O + Fluoroacetaldehyde <-> NADH + H+ + Fluoroacetate
- NAD+ + H2O + Glycolaldehyde <-> NADH + H+ + Glycolate
- NAD+ + H2O + Acetaldehyde <-> NADH + H+ + Acetate
- NAD+ + H2O + Benzaldehyde <-> NADH + H+ + Benzoate